Possible Homo sapiens genes, matched automatically to the figure's text: BCL2, MTOR, KEAP1, CBS, TYMS

Caption: Various roles of H2S as a cytoprotective factor in cancer cells. H2S can lead to the upregulation of various antioxidant systems. H2S can stimulate Nrf2/ARE pathway through: sulfhydration of Keap1 (at Cys151), that in turn, undergoes a conformational change which leads to the dissociation of Nrf2 from the Keap1-Cul3-RBX1 E3 ligase complex. Subsequently, the free Nrf2 translocates into the nucleus to induce a global change in gene expression, which includes the upregulation of a host of antioxidant genes and enzyme systems. H2S can stimulate PI3K/Akt, ERK1/2 and mTOR pathways, already discussed in . H2S can stimulate NF-kB pathway through: sulfhydration of NF-kB at Cys38. H2S can stimulate HSP90 pathway. The activation of these pathways confers general cytoprotection and cancer cell resistance to chemotherapeutic agents induced cytotoxicity. However, in the context of chemotherapeutic agents, additional, more specific mechanisms may also be involved in the protection provided by H2S. H2S can stimulate STAT3/Akt/Bcl-2 pathway through Akt activation. H2S can also promote the upregulation of P-glycoprotein (P-gp) and thymidylate synthetase (TYMS).
Paper: Emerging roles of cystathionine β-synthase in various forms of cancer. Kelly Ascenção, et al. Redox Biol. 2022 Jul;53:102331. PMC9168780, F11
Pathway figure: Emerging roles of cystathionine Beta-synthase in various forms of cancer
